Target: phosphodiesterase 3B
Class: enzyme
Family: Phosphodiesterases, 3',5'-cyclic nucleotide (PDEs)
Genes: human PDE3B; mouse Pde3b; rat Pde3b

Ligands:
- Endogenous: cyclic GMP (inhibitor, inhibition, selective; human)
- Approved drug: cilostazol (inhibitor, inhibition, selective; pIC50 6.4; human; PMID 10644042)
- Approved drug: inamrinone (inhibitor, inhibition, selective; pIC50 4.5; human; PMID 10644042)
- Approved drug: milrinone (inhibitor, inhibition, selective; pIC50 6.0; human; PMID 10644042)
- Approved drug: papaverine (inhibitor, inhibition; pIC50 6.0; human; PMID 21705115)
- cilostamide (inhibitor, inhibition, selective; pIC50 7.3; human; PMID 10644042)